Aminoglycosides
Homo sapiens, Comparative Toxicogenomics Database, MeSH D000617

Aminoglycosides results in increased secretion of protein:
- ANPEP, B2M (PMID 6142864)

Interactions in context:
- RNR1 protein affects the susceptibility to Aminoglycosides (PMID 9667431)
- RNR1 results in increased susceptibility to Aminoglycosides (PMID 8915412)
